A compound

Properties:
* Sequence: Glp Gln Arg Leu Gly Asn Gln Trp Ala Val Gly His Leu Met-NH2
* Type: Peptide
* Organism: Bombina bombina [UP:BOMB_BOMBO]

Pathways:
* Neuroactive ligand-receptor interaction (map04080)
* Chemical carcinogenesis - receptor activation (map05207)

The compound described above: Bombesin
KEGG compound C15995

Cross-references:
* CAS: 31362-50-2
* PubChem: 47205306
* ChEBI: 80229
* NIKKAJI: J263.851G
